# Prednicarbate Drug Metabolism Action Pathway (SMP0143551, PW145219)

Organism: Homo sapiens
Category: Drug Action

## Compounds and other labels in the diagram
Prednicarbate